Causal activity model. Organism: Mus musculus.

1. activity of Nfia [PMID 29247144]
   part of: cartilage development [PMID 29247144]
2. activity of Nfia [PMID 29247144]
   part of: limb morphogenesis [PMID 29247144]
3. activity of Nfia [PMID 29247144]
   part of: cell morphogenesis [PMID 29247144]
4. activity of Nfia [PMID 29247144]
   part of: BMP signaling pathway [PMID 29247144]
5. activity of Gata3 [PMID 29247144]
   part of: cartilage development [PMID 29247144]

Gene products: Gata3, Nfia

Model: Nfia mouse PMID:29247144